# Methionine aminotransferase BCAT4 (BCAT4, UniProt Q9LE06)

Organism: Arabidopsis thaliana
Cofactors: Pyridoxal 5'-phosphate
EC: 2.6.1.88

## Reactions catalysed
a 2-oxo carboxylate + L-Methionine => a proteinogenic amino acid + 2-Oxo-4-methylthiobutanoic acid

## Function
Converts 2-oxo acids to branched-chain amino acids. Shows activity with L-Leu, L-Ile and L-Val as amino donors and alpha-keto-glutarate as an amino acceptor, but no activity for D-isomers of Leu, Ile, Val, Asp, Glu or Ala. Acts on methionine and its derivatives and the corresponding 2-oxo acids. Catalyzes the initial deamination of methionine to 4-methylthio-2-oxobutyrate as well as the transamination of other typical intermediates of the methionine chain elongation pathway.